Organism: Homo sapiens
Source: PhosphoSitePlus regulatory sites

Modified sites with a known effect (7):
- T159 phosphorylation: GHRATALtPDSCPLP | function: phosphorylation | process: apoptosis, induced; transcription, induced; signaling pathway regulation | note: expression and phosphorylation of p21 | PMID 31121283
- Y374 phosphorylation: EEREDHEyYNEIPGK | function: molecular association, regulation | protein binding: SHP-2 (induced) | PMID 28213521
- Y375 phosphorylation: EREDHEYyNEIPGKQ | function: molecular association, regulation | protein binding: SHP-2 (induced) | PMID 28213521
- Y403 phosphorylation: QATEQMAyCPIQCEK | function: molecular association, regulation | protein binding: SHP-2 (induced) | PMID 28213521
- Y413 phosphorylation: IQCEKLCyLPGNSKC | function: molecular association, regulation | protein binding: SHP-2 (induced) | PMID 28213521
- Y424 phosphorylation: NSKCSSVyENCLEQS | function: molecular association, regulation | protein binding: GRB2 (induced); SHP-2 (induced) | PMID 17452444; 28213521
- Y465 phosphorylation: DLFDDPCyINTQALQ | function: molecular association, regulation | protein binding: SHP-2 (induced) | PMID 28213521

Protein: SHC4 (SHC adaptor protein 4)
Protein type: Adaptor/scaffold
UniProt: Q6S5L8
